# Probable phosphoribulokinase (prkB, b3355, UniProt P0AEX5); also called PRK, PRKase, Phosphopentokinase

Organism: Escherichia coli K-12 MG1655
EC: 2.7.1.19
General function: Involved in ATP binding
Specific function: ATP + D-ribulose 5-phosphate = ADP + D- ribulose 1,5-bisphosphate

## Pathways
Carbon fixation in photosynthetic organisms (ec00710); Metabolic pathways (eco01100); Microbial metabolism in diverse environments (ec01120)

## Metabolites
Adenosine triphosphate; ADP; D-Ribulose 1,5-bisphosphate; D-Ribulose 5-phosphate

## Gene Ontology
Function: adenyl nucleotide binding; adenyl ribonucleotide binding; ATP binding; binding; catalytic activity; kinase activity; nucleoside binding; phosphoribulokinase activity; purine nucleoside binding; transferase activity; transferase activity, transferring phosphorus-containing groups
Process: carbohydrate metabolic process; metabolic process; primary metabolic process

## References
PMID 1756168, PMID 9278503, PMID 7940673, PMID 7984428, PMID 16738553, PMID 7920643